EC 6.4.1.1: pyruvate carboxylase (BRENDA) (part 1 of 6)
Reaction: ATP + pyruvate + HCO3- = ADP + phosphate + oxaloacetate
Class: Ligases > Forming carbon-carbon bonds > Ligases that form carbon-carbon bonds (only sub-subclass identified to date)
Synonyms: Carboxylase, pyruvate, EhPYC1, HpPyc1p, PC, Pcase, PCB, PCC, PCx, PYC, Pyc1, Pyc1p, PYC2, pycA, pyruvate carboxylase, pyruvate carboxylase 1, Pyruvic carboxylase, RePC
BRENDA pathways: anapleurotic synthesis of oxalacetate; biotin biosynthesis
KEGG pathways: Microbial metabolism in diverse environments; Pyruvate metabolism
MetaCyc pathways: (S)-lactate fermentation to propanoate, acetate and hydrogen; Methanobacterium thermoautotrophicum biosynthetic metabolism; gluconeogenesis II (Methanobacterium thermoautotrophicum); gluconeogenesis III; incomplete reductive TCA cycle; reductive TCA cycle I

Protein in Rhizobium etli: studied in [Dunn 1996, Vemuri 2002, Jitrapakdee 1999b, St Maurice 2007, Jitrapakdee 2008, Zeczycki 2009, Adina-Zada 2011, Duangpan 2010, Marlier 2013]; pyc (Q2K340) [Zeczycki 2011, Adina-Zada 2012, Adina-Zada 2014, Lietzan 2014, Westerhold 2016, Sirithanakorn 2016, Choosangtong 2015]
Reaction and mechanism in Rhizobium etli: ATP + pyruvate + HCO3- + H+ = ADP + phosphate + oxaloacetate (mechanism) [Jitrapakdee 1999b]; ATP + pyruvate + HCO3- + H+ = ADP + phosphate + oxaloacetate (reaction mechanism, overview) [Jitrapakdee 2008]; ATP + pyruvate + HCO3- + H+ = ADP + phosphate + oxaloacetate (catalytic mechanism involves the decarboxylation of carboxybiotin and removal of a proton from Thr882 by the resulting biotin enolate with either a concerted or subsequent transfer of a proton from pyruvate to Thr882. The resulting enolpyruvate then reacts with CO2 to form oxaloacetate and complete the reaction) [Zeczycki 2009]
Natural substrates and products in Rhizobium etli: ATP + pyruvate + HCO3- -> ? (enzyme is necessary for growth in minimal medium with pyruvate as sole carbon source) [Dunn 1996]; ATP + pyruvate + HCO3- -> ADP + phosphate + oxaloacetate [Vemuri 2002]; ATP + pyruvate + HCO3- <=> ADP + phosphate + oxaloacetate (essential for normal growth) [Jitrapakdee 1999b]; ATP + pyruvate + HCO3- -> ADP + phosphate + oxaloacetate (the catalyzed anaplerotic reaction is very important replenishing oxaloacetate withdrawn from the tricarboxylic acid cycle for various pivotal biochemical pathways, overview) [Jitrapakdee 2008]
Substrates and products in Rhizobium etli: ATP + pyruvate + HCO3- -> ADP + phosphate + oxaloacetate [Dunn 1996, Marlier 2013, Choosangtong 2015]; ATP + pyruvate + HCO3- <=> ADP + phosphate + oxaloacetate [Jitrapakdee 1999b, Zeczycki 2011, Adina-Zada 2012, Adina-Zada 2014]; ATP + pyruvate + HCO3- + H+ -> ADP + phosphate + oxaloacetate [Jitrapakdee 2008, Zeczycki 2009]; ATP + oxamate + HCO3- + H+ -> ADP + phosphate + ? [Zeczycki 2009]; ATP + pyruvate + HCO3- + H+ -> ADP + oxaloacetate + phosphate [Adina-Zada 2011]; 2',3'-O-(2,4,6-trinitrophenyl) adenosine 5'-triphosphate is no substrate [Adina-Zada 2011]; ATP + pyruvate + HCO3- + H+ <=> ADP + oxaloacetate + phosphate [Duangpan 2010]; ADP + carbamoylphosphate <=> ? (reverse reaction is assessed by using substrate analogue carbamoylphosphate) [Adina-Zada 2012]; in the absence of the biotin carboxylase domain, oxamate-stimulated decarboxylation of oxaloacetate, reaction of EC 4.1.1.3, proceeds through a simple ping-pong bi bi mechanism [Lietzan 2014]; ATP + pyruvate + HCO3- -> ADP + oxaloacetate + phosphate [Sirithanakorn 2016]
Cofactors in Rhizobium etli: biotin (enzyme contains biotin) [Dunn 1996]; biotin (activates through biotinylation of apoenzyme to holoenzyme) [Jitrapakdee 1999b]; ATP (as MgATP2-, dependent on) [Jitrapakdee 2008]; biotin (dependent on, biotin is covalently attached to a specific lysine residue located about 35 residues from the C-terminus) [Jitrapakdee 2008]; ATP (at concentrations above saturating, MgATP2- activates bicarbonate-dependent ATP cleavage, but inhibits the overall reaction) [Adina-Zada 2011]; ATP [Duangpan 2010]; biotin [Duangpan 2010, Zeczycki 2011, Adina-Zada 2012, Adina-Zada 2014]
Metals and ions in Rhizobium etli: Mg2+ (as MgATP2-) [Jitrapakdee 2008]; Mg2+ (required) [Adina-Zada 2011]; Mg2+ (required for activity) [Duangpan 2010]; Mg2+ (essential activator. Both acetyl-CoA and Mg2+ assist in coupling the MgATP-dependent carboxylation of biotin in the biotin carboxylase (BC) domain with pyruvate carboxylation in the carboxyl transferase (CT) domain. High Mg2+ concentration (above 7 mM) inhibits pyruvate carboxylation and MgATP cleavage but no inhibition of MgADP phosphorylation reaction) [Zeczycki 2011]; Mg2+ [Adina-Zada 2012, Adina-Zada 2014]
Activators (+) in Rhizobium etli: 2',3'-O-(2,4,6-trinitrophenyl) adenosine 5'-triphosphate (allosteric activator of pyruvate carboxylase. The increase in activity between 2 mM and saturating MgATP is approximately 16fold) [Adina-Zada 2011]; acetyl-CoA (allosteric activator of pyruvate carboxylase, there is a 7fold increase in the turnover number for ATP cleavage induced by acetyl-CoA) [Adina-Zada 2011]; acetyl-CoA [Duangpan 2010, Marlier 2013, Adina-Zada 2014]; acetyl-CoA (nonessential activator. Both acetyl-CoA and Mg2+ assist in coupling the MgATP-dependent carboxylation of biotin in the biotin carboxylase (BC) domain with pyruvate carboxylation in the carboxyl transferase (CT) domain. Absence of acetyl-CoA results in only 9% of fully activated enzyme. Acetyl-CoA also has a noticeable effect on the activity of the oxamate-induced decarboxylation of oxaloacetate but no effect on the rate of MgADP phosphorylation by carbamoyl phosphate) [Zeczycki 2011]; oxamate (oxamate acts as a carboxyl acceptor, forming a carbamylated oxamate product and thereby accelerating the enzymatic decarboxylation reaction) [Marlier 2013]; acetyl-CoA (acetyl-CoA acts to decrease the activation free energy of the reaction by both increasing the activation entropy and decreasing the activation enthalpy) [Sirithanakorn 2016]; acetyl-CoA (interacts directly with residues R469 and D471) [Choosangtong 2015]
Inhibitors (-) in Rhizobium etli: oxamate (substrate inhibition) [Zeczycki 2009]; pyruvate (substrate inhibition) [Zeczycki 2009]; 2',3'-O-(2,4,6-trinitrophenyl) adenosine 5'-triphosphate (inhibitor with respect to MgATP2-) [Adina-Zada 2011]; ATP (at concentrations above saturating, MgATP2- activates bicarbonate-dependent ATP cleavage, but inhibits the overall reaction) [Adina-Zada 2011]; oxamate [Duangpan 2010]; Phosphonoacetate [Zeczycki 2011]; L-aspartate [Adina-Zada 2012]
Ki in Rhizobium etli: 10 mM for pyruvate (ATPase reaction, wild-type, pH 7.5, 25°C) [Zeczycki 2009]; 10.1 mM for oxamate (ATPase reaction, wild-type, pH 7.5, 25°C) [Zeczycki 2009]; 8 mM for oxamate (mutant enzyme Q552N, in 100 mM Tris-HCl pH 7.8, 30°C) [Duangpan 2010]; 10 mM for oxamate (mutant enzyme R548K, in 100 mM Tris-HCl pH 7.8, 30°C) [Duangpan 2010]; 19 mM for oxamate (wild type enzyme, in 100 mM Tris-HCl pH 7.8, 30°C) [Duangpan 2010]; 4.5 mM for L-aspartate (mutant R427K, pH 7.8, 30°C) [Adina-Zada 2012]; 5 mM for L-aspartate (wild-type, pH 7.8, 30°C) [Adina-Zada 2012]
KM in Rhizobium etli: 1 mM for pyruvate (ATPase reaction, wild-type, pH 7.5, 25°C) [Zeczycki 2009]; 4.1 mM for oxamate (ATPase reaction, wild-type, pH 7.5, 25°C) [Zeczycki 2009]; 0.5 mM Mg2+: Vmax (micromol/mg/min) 1.16, Ka (acetyl-CoA) 0.038 mM/1 mM Mg2+: Vmax (micromol/mg/min) 1.39, Ka (acetyl-CoA) 0.026 mM/1.5 mM Mg2+: Vmax (micromol/mg/min) 2.59, Ka (acetyl-CoA) 0.025 mM/3 mM Mg2+: Vmax (micromol/mg/min) 5.7, Ka (acetyl-CoA) 0.01 mM [Zeczycki 2011]; 0.018 mM for ATP (pH 7.5, 25°C, wild-type, 10 mM biotin, pyruvate carboxylation) [Zeczycki 2011]; 0.022 mM for ATP (pH 7.5, 25°C, wild-type, no biotin, pyruvate carboxylation) [Zeczycki 2011]; 0.04 mM for ATP (pH 7.5, 25°C, mutant K119Q, 10 mM biotin, pyruvate carboxylation) [Zeczycki 2011]; 0.054 mM for ATP (pH 7.5, 25°C, mutant T882A, no biotin, pyruvate carboxylation) [Zeczycki 2011]; 0.09 mM for ATP (pH 7.5, 25°C, mutant T882A, 10 mM biotin, pyruvate carboxylation) [Zeczycki 2011]; 0.1-2 mM for ADP (pH 7.5, 25°C, wild-type, reverse reaction) [Zeczycki 2011]; 0.145 mM for ATP (pH 7.5, 25°C, wild-type, pyruvate carboxylation) [Zeczycki 2011]; 0.15 mM for pyruvate (5 mM Mg2+, pH 7.5, 25°C, wild-type, pyruvate carboxylation, Vmax: 3.98 micromol/mg/min) [Zeczycki 2011]; 0.15 mM for pyruvate (pH 7.5, 25°C, wild-type, pyruvate carboxylation) [Zeczycki 2011]; 1.2 mM for ATP (pH 7.5, 25°C, mutant K119Q, no biotin, pyruvate carboxylation) [Zeczycki 2011]; 2.65 mM for pyruvate (3 mM Mg2+, pH 7.5, 25°C, wild-type, pyruvate carboxylation, Vmax: 3.18 micromol/mg/min) [Zeczycki 2011]; 3 mM for pyruvate (1.5 mM Mg2+, pH 7.5, 25°C, wild-type, pyruvate carboxylation, Vmax: 1.41 micromol/mg/min) [Zeczycki 2011]; 3.1 mM for pyruvate (0.7 mM Mg2+, pH 7.5, 25°C, wild-type, pyruvate carboxylation, Vmax: 0.69 micromol/mg/min) [Zeczycki 2011]; 10.8 mM for HCO3- (pH 7.5, 25°C, wild-type, pyruvate carboxylation) [Zeczycki 2011]; 0.1-1 mM for ATP (wild-type, pH 7.8, 30°C) [Adina-Zada 2012]; 0.16 mM for ATP (mutant R427S, pH 7.8, 30°C) [Adina-Zada 2012]; 0.29 mM for ATP (mutant R427K, pH 7.8, 30°C) [Adina-Zada 2012]; 0.7 mM for ATP (mutant R472K, pH 7.8, 30°C) [Adina-Zada 2012]; 1 mM for ATP (mutant R472S, pH 7.8, 30°C) [Adina-Zada 2012]; 0.0028 mM for ADP (wild-type, MgADP phosphorylation, pH 7.8, 30°C) [Adina-Zada 2014]; 0.008 mM for ADP (mutant H216N, MgADP phosphorylation, pH 7.8, 30°C) [Adina-Zada 2014]; 0.009 mM for ATP (wild-type, MgATP cleavage, pH 7.8, 30°C) [Adina-Zada 2014]; 0.082 mM for ATP (mutant H216N, MgATP cleavage, pH 7.8, 30°C) [Adina-Zada 2014]
kcat in Rhizobium etli: 0.28 s-1 for pyruvate (mutant enzyme R548K, in 100 mM Tris-HCl pH 7.8, 30°C) [Duangpan 2010]; 13.9 s-1 for pyruvate (wild type enzyme, in 100 mM Tris-HCl pH 7.8, 30°C) [Duangpan 2010]; 0.0013 s-1 for ATP (pH 7.5, 25°C, mutant K119Q, no biotin, pyruvate carboxylation) [Zeczycki 2011]; 0.013 s-1 for ADP (pH 7.5, 25°C, wild-type, reverse reaction) [Zeczycki 2011]; 0.04 s-1 for ATP (pH 7.5, 25°C, mutant K119Q, 10 mM biotin, pyruvate carboxylation) [Zeczycki 2011]; 0.043 s-1 for ATP (pH 7.5, 25°C, wild-type, no biotin, pyruvate carboxylation) [Zeczycki 2011]; 0.05 s-1 for ATP (pH 7.5, 25°C, wild-type, 10 mM biotin, pyruvate carboxylation) [Zeczycki 2011]; 0.23 s-1 for ATP (pH 7.5, 25°C, mutant T882A, no biotin, pyruvate carboxylation) [Zeczycki 2011]; 0.6 s-1 for ATP (pH 7.5, 25°C, mutant T882A, 10 mM biotin, pyruvate carboxylation) [Zeczycki 2011]; 6.6 s-1 for ATP (pH 7.5, 25°C, wild-type, pyruvate carboxylation) [Zeczycki 2011]; 7.33 s-1 for pyruvate (pH 7.5, 25°C, wild-type, pyruvate carboxylation) [Zeczycki 2011]; 11.6 s-1 for HCO3- (pH 7.5, 25°C, wild-type, pyruvate carboxylation) [Zeczycki 2011]; 1.9 s-1 for ATP (mutant R472K, pH 7.8, 30°C) [Adina-Zada 2012]; 2 s-1 for ATP (mutant R472S, pH 7.8, 30°C) [Adina-Zada 2012]; 3.4 s-1 for ATP (mutant R427K, pH 7.8, 30°C) [Adina-Zada 2012]; 4.2 s-1 for ATP (mutant R427S, pH 7.8, 30°C) [Adina-Zada 2012]; 10.9 s-1 for ATP (wild-type, pH 7.8, 30°C) [Adina-Zada 2012]; 0.056 s-1 for oxaloacetate (pH 7.5, 25°C, 0.25 mM oxamate) [Marlier 2013]; 0.076 s-1 for oxaloacetate (pH 7.5, 25°C, 0.5 mM oxamate) [Marlier 2013]; 0.151 s-1 for oxaloacetate (pH 7.5, 25°C, 0.75 mM oxamate) [Marlier 2013]; 0.2 s-1 for oxaloacetate (pH 7.5, 25°C, 1 mM oxamate) [Marlier 2013]; 0.052 s-1 for pyruvate (co-substrate: HCO3-, mutant H216N, pyruvate carboxylation, pH 7.8, 30°C) [Adina-Zada 2014]; 0.1 s-1 for oxaloacetate (co-substrate: ADP + phosphate, mutant H216N, oxaloacetate decarboxylation, pH 7.8, 30°C) [Adina-Zada 2014]; 0.28 s-1 for oxaloacetate (co-substrate: ADP + phosphate, wild-type, oxaloacetate decarboxylation, pH 7.8, 30°C) [Adina-Zada 2014]; 11 s-1 for pyruvate (co-substrate: HCO3-, wild-type, pyruvate carboxylation, pH 7.8, 30°C) [Adina-Zada 2014]; 0.26 s-1 for pyruvate (wild-type, pH 7.8, 30°C) [Sirithanakorn 2016]; 0.37 s-1 for pyruvate (mutant D420A, pH 7.8, 30°C) [Sirithanakorn 2016]; 0.51 s-1 for pyruvate (mutant R424S, pH 7.8, 30°C) [Sirithanakorn 2016]; 0.72 s-1 for pyruvate (mutant R429S, pH 7.8, 30°C) [Sirithanakorn 2016]
kcat in Rhizobium etli: 0.84 s-1 for pyruvate (mutant R429K, pH 7.8, 30°C) [Sirithanakorn 2016]; 5.67 s-1 for pyruvate (mutant R429K, pH 7.8, 30°C, presence of acetyl-CoA) [Sirithanakorn 2016]; 5.73 s-1 for pyruvate (mutant D420A, pH 7.8, 30°C, presence of acetyl-CoA) [Sirithanakorn 2016]; 6.19 s-1 for pyruvate (mutant R429S, pH 7.8, 30°C, presence of acetyl-CoA) [Sirithanakorn 2016]; 9.8 s-1 for pyruvate (mutant R424S, pH 7.8, 30°C, presence of acetyl-CoA) [Sirithanakorn 2016]; 13.3 s-1 for pyruvate (wild-type, pH 7.8, 30°C, presence of acetyl-CoA) [Sirithanakorn 2016]; 0.105 s-1 for pyruvate (mutant D471A, pH 7.8, 30°C, presence of acetyl-CoA) [Choosangtong 2015]; 0.11 s-1 for pyruvate (mutant D471A, pH 7.8, 30°C) [Choosangtong 2015]; 0.18 s-1 for pyruvate (wild-type, pH 7.8, 30°C, Hill coefficient 2.7) [Choosangtong 2015]; 0.68 s-1 for pyruvate (mutant R469K, pH 7.8, 30°C, Hill coefficient 0.9) [Choosangtong 2015]; 1.18 s-1 for pyruvate (mutant E1027R, pH 7.8, 30°C, Hill coefficient 2.3) [Choosangtong 2015]; 1.61 s-1 for pyruvate (mutant R469S, pH 7.8, 30°C, Hill coefficient 2.3) [Choosangtong 2015]; 2.17 s-1 for pyruvate (mutant D1018A, pH 7.8, 30°C, Hill coefficient 2.1) [Choosangtong 2015]; 2.71 s-1 for pyruvate (mutant E1027R, pH 7.8, 30°C, Hill coefficient 2.3, presence of acetyl-CoA) [Choosangtong 2015]; 3.94 s-1 for pyruvate (mutant E1027A, pH 7.8, 30°C, Hill coefficient 3.0) [Choosangtong 2015]; 6.05 s-1 for pyruvate (mutant R469K, pH 7.8, 30°C, Hill coefficient 0.9, presence of acetyl-CoA) [Choosangtong 2015]; 11.3 s-1 for pyruvate (mutant R469S, pH 7.8, 30°C, Hill coefficient 2.3, presence of acetyl-CoA) [Choosangtong 2015]; 12.3 s-1 for pyruvate (mutant D1018A, pH 7.8, 30°C, Hill coefficient 2.1, presence of acetyl-CoA) [Choosangtong 2015]; 14.9 s-1 for pyruvate (mutant E1027A, pH 7.8, 30°C, Hill coefficient 3.0, presence of acetyl-CoA) [Choosangtong 2015]; 17.6 s-1 for pyruvate (wild-type, pH 7.8, 30°C, Hill coefficient 2.7, presence of acetyl-CoA) [Choosangtong 2015]
kcat/KM in Rhizobium etli: 0.0011 mM-1 s-1 for ATP (pH 7.5, 25°C, mutant K119Q, no biotin, pyruvate carboxylation) [Zeczycki 2011]; 0.11 mM-1 s-1 for ADP (pH 7.5, 25°C, wild-type, reverse reaction) [Zeczycki 2011]; 1.08 mM-1 s-1 for HCO3- (pH 7.5, 25°C, wild-type, pyruvate carboxylation) [Zeczycki 2011]; 1.125 mM-1 s-1 for ATP (pH 7.5, 25°C, mutant K119Q, 10 mM biotin, pyruvate carboxylation) [Zeczycki 2011]; 1.91 mM-1 s-1 for ATP (pH 7.5, 25°C, wild-type, no biotin, pyruvate carboxylation) [Zeczycki 2011]; 2.78 mM-1 s-1 for ATP (pH 7.5, 25°C, wild-type, 10 mM biotin, pyruvate carboxylation) [Zeczycki 2011]; 4.33 mM-1 s-1 for ATP (pH 7.5, 25°C, mutant T882A, no biotin, pyruvate carboxylation) [Zeczycki 2011]; 7.16 mM-1 s-1 for ATP (pH 7.5, 25°C, mutant T882A, 10 mM biotin, pyruvate carboxylation) [Zeczycki 2011]; 44.5 mM-1 s-1 for ATP (pH 7.5, 25°C, wild-type, pyruvate carboxylation) [Zeczycki 2011]; 48.3 mM-1 s-1 for pyruvate (pH 7.5, 25°C, wild-type, pyruvate carboxylation) [Zeczycki 2011]; 2 mM-1 s-1 for ATP (mutant R472S, pH 7.8, 30°C) [Adina-Zada 2012]; 3 mM-1 s-1 for ATP (mutant R472K, pH 7.8, 30°C) [Adina-Zada 2012]; 12 mM-1 s-1 for ATP (mutant R427K, pH 7.8, 30°C) [Adina-Zada 2012]; 26 mM-1 s-1 for ATP (mutant R427S, pH 7.8, 30°C) [Adina-Zada 2012]; 99 mM-1 s-1 for ATP (wild-type, pH 7.8, 30°C) [Adina-Zada 2012]; 0.14 mM-1 s-1 for ATP (mutant H216N, MgATP cleavage, pH 7.8, 30°C) [Adina-Zada 2014]; 2.7 mM-1 s-1 for ADP (mutant H216N, MgADP phosphorylation, pH 7.8, 30°C) [Adina-Zada 2014]; 6.86 mM-1 s-1 for ATP (wild-type, MgATP cleavage, pH 7.8, 30°C) [Adina-Zada 2014]; 589 mM-1 s-1 for ADP (wild-type, MgADP phosphorylation, pH 7.8, 30°C) [Adina-Zada 2014]
Specific activity in Rhizobium etli: 0.05 µmol/min/mg (cell extract, expressed in NZN111 after growth under CO2-atmosphere without IPTG induction) [Vemuri 2002]; 0.056 µmol/min/mg (cell extract, expressed in AFP111 after growth under CO2-atmosphere without IPTG induction) [Vemuri 2002]; 0.068 µmol/min/mg (cell extract, expressed in NZN111 after growth under CO2-atmosphere and induction with IPTG) [Vemuri 2002]; 0.12 µmol/min/mg (cell extract, expressed in AFP111 after growth under CO2-atmosphere and induction with IPTG) [Vemuri 2002]; 0.17 µmol/min/mg (cell extract, expressed in AFP111 after growth under H2-atmosphere and induction with IPTG) [Vemuri 2002]; 0.17 µmol/min/mg (cell extract, expressed in NZN111 after aerobic growth without IPTG induction) [Vemuri 2002]; 0.49 µmol/min/mg (cell extract, expressed in NZN111 after aerobic growth and induction with IPTG) [Vemuri 2002]; 0.72 µmol/min/mg (cell extract, expressed in AFP111 after aerobic growth and induction with IPTG) [Vemuri 2002]; 0.81 µmol/min/mg (cell extract, expressed in AFP111 after aerobic growth without IPTG induction) [Vemuri 2002]
Variants in Rhizobium etli: K119Q (no catalytic acitivy for pyruvate decarboxylation, or oxaloacetate decarboxylation) [Zeczycki 2009]; K718Q (2.9% of wild-type activity for pyruvate carboxylation, 14% for full reverse reaction, 7.2% for oxaloacetate decarboxylation in presence of oxamate) [Zeczycki 2009]; Q844L/S885A (13% of wild-type activity for pyruvate carboxylation, 53% for full reverse reaction, 4.7% for oxaloacetate decarboxylation in presence of oxamate) [Zeczycki 2009]; T882A (no catalytic activity for reactions involving the carboxyl transferase domain. 7- and 3.5fold increases in activity, as compared to that of the wild-type enzyme, for the ADP phosphorylation and bicarbonate-dependent ATPase reactions, respectively. Partial inhibition of the T882A-catalyzed biotin carboxylase domain reactions by oxamate and pyruvate) [Zeczycki 2009]; T882C (7.1% of wild-type activity for pyruvate carboxylation, 20% for full reverse reaction, 11% for oxaloacetate decarboxylation in presence of oxamate) [Zeczycki 2009]; T882S (21% of wild-type activity for pyruvate carboxylation, 51% for full reverse reaction, 30% for oxaloacetate decarboxylation in presence of oxamate) [Zeczycki 2009]; R472S (the mutation severely decreases the affinity of the enzyme for acetyl-CoA) [Adina-Zada 2011]; Q552A (the mutation results in loss of the ability to catalyse pyruvate carboxylation, biotin-dependent decarboxylation of oxaloacetate and proton exchange between pyruvate and water) [Duangpan 2010]; Q552N (the mutation results in loss of the ability to catalyse pyruvate carboxylation, biotin-dependent decarboxylation of oxaloacetate and proton exchange between pyruvate and water) [Duangpan 2010]; R548A (the mutation results in loss of the ability to catalyse pyruvate carboxylation, biotin-dependent decarboxylation of oxaloacetate and proton exchange between pyruvate and water) [Duangpan 2010]; R548K (the mutation results in loss of the ability to catalyse pyruvate carboxylation (2% residual activity), biotin-dependent decarboxylation of oxaloacetate and proton exchange between pyruvate and water) [Duangpan 2010]; K1119Q (mutant that lacks tethered biotin. Addition of 10 mM biotin increases the kcat of MgATP hydrolysis to rates observed for wild-type RePC in the absence of free biotin. This rate increase, coupled with a 35fold decrease in the Km for MgATP, results in a nearly 1000fold increase in the catalytic efficiency of the mutant K1119Q RePC catalyzed reaction when 10 mM free biotin is added) [Zeczycki 2011]
Variants in Rhizobium etli: T882A (T882 mutant is a tetrameric holoenzyme where positioning of the tethered biotin favors placement in the BC domain. Free biotin increases the kcat for both the wild-type and the T882A mutant RePC-catalyzed reactions without having a major effect on the Km for MgATP. Crystal structures of mutant T882A pyruvate carboxylase are determined cocrystallized with phosphonoacetate and MgADP) [Zeczycki 2011]; R427K (more than 70% of mutant exist in the tetrameric form, Ka (activation value) for acetyl-CoA is 76fold higher compared to wild-type, kcat 32% of wild-type enzyme, Km (MgATP) 2.6fold higher compared to wild-type, kcat/Km value 12% of wild-type. Ka (activation value) for Mg2+ is 8fold higher compared to wild-type. Bicarbonate-dependent ATP cleavage activity: 0.4% of wild-type in the presence of acetyl-CoA/0.8% of wild-type in the absence of acetyl-CoA. ADP phosphorylation by carbamoyl phosphate: 21% of wild-type in the presence of acetyl-CoA. In the absence of acetyl-CoA activity slightly increased compared to wild-type. Mutant exhibits 6% biotin carboxylation rate of wild-type. residual activity at saturating concentrations of L-aspartate is 2fold greater than wild-type) [Adina-Zada 2012]; R427S (more than 70% of mutant exist in the tetrameric form, Ka (activation value) for acetyl-CoA is 15fold higher compared to wild-type, kcat 41% of wild-type enzyme, Km (MgATP) 1.5fold higher compared to wild-type, kcat/Km value 26% of wild-type. Ka (activation value) for Mg2+ is 2fold higher compared to wild-type. Bicarbonate-dependent ATP cleavage activity: 1.1% of wild-type in the presence of acetyl-CoA/5.8% of wild-type in the absence of acetyl-CoA. ADP phosphorylation by carbamoyl phosphate: 17% of wild-type in the presence of acetyl-CoA. In the absence of acetyl-CoA activity similar to wild-type. Mutant exhibits 6% biotin carboxylation rate of wild-type) [Adina-Zada 2012]; R472K (45% of mutant exist in the tetrameric form, Ka (activation value) for acetyl-CoA is 252fold higher compared to wild-type, kcat 32% of wild-type enzyme, Km (MgATP) 6.7fold higher compared to wild-type, kcat/Km value 3% of wild-type. Ka (activation value) for Mg2+ is 37fold higher compared to wild-type. Bicarbonate-dependent ATP cleavage activity: 0.6% of wild-tpye in the presence of acetyl-CoA/0.9% of wild-type in the absence of acetyl-CoA. ADP phosphorylation by carbamoyl phosphate: 8% of wild-type in the presence of acetyl-CoA. In the absence of acetyl-CoA activity slightly increased compared to wild-type. Mutant exhibits 3% biotin carboxylation rate of wild-type) [Adina-Zada 2012]
Variants in Rhizobium etli: R472S (more than 70% of mutant exist in the tetrameric form, Ka (activation value) for acetyl-CoA is 203fold higher compared to wild-type, kcat 25% of wild-type enzyme, Km (MgATP) 8.7fold higher compared to wild-type, kcat/Km value 2% of wild-type. Ka (activation value) for Mg2+ is 30fold higher compared to wild-type. Bicarbonate-dependent ATP cleavage activity: 0.6% of wild-type in the presence of acetyl-CoA/1.2% of wild-type in the absence of acetyl-CoA. ADP phosphorylation by carbamoyl phosphate: 5% of wild-type in the presence of acetyl-CoA. In the absence of acetyl-CoA activity slightly increased compared to wild-type. Mutant exhibits 2% biotin carboxylation rate of wild-type) [Adina-Zada 2012]; H216N (no differences to quarterny structures compared to wild-type. Mutation results in a 9fold increase in the Km for MgATP in its steady-state cleavage in the absence of pyruvate and a 3fold increase in the Km for MgADP in its steady-state phosphorylation by carbamoyl phosphate. kcat/Km (MgATP)98% decreased compared to wild-type. For MgADP phosphorylation kcat/Km is 99.5% decreased compared to wild-type. The Kd of the enzyme MgATP complex is essentially the same in the wildtype enzyme and H216N but the first-order rate constant for MgATP cleavage in the single-turnover experiments in H216N is only 0.75% of that for the wild-type enzyme, and thus, the MgATP cleavage step is rate-limiting in the steady state for H216N but not for the wild-type enzyme) [Adina-Zada 2014]; construction of deletion mutants lacking the biotin carboxylase domain or both biotin carboxylase and biotin carboxyl carrier domains. The biotin carboxyl carrier domain devoid of biotin does not contribute directly to the enzymatic reaction, a deletion mutant demonstrates biotin-independent oxaloacetate decarboxylation activity [Lietzan 2014]; generation of functional, mixed hybrid tetramers using the E218A (inactive biotin carboxylase domain) and T882S (low pyruvate binding, low activity) mutant forms of pyruvate carboxylase. The apparent Ka pyruvate for the pyruvate-stimulated release of Pi by the hybrid tetramer is comparable to the wild-type enzyme and nearly 10fold lower than that for the T882S homotetramer. The ratio of the rates of oxaloacetate formation to Pi release for the WT:T882S[1:1] complex and 218A:T882S[1:1] hybrid tetramer-catalyzed reactions is 0.5 and 0.6, respectively, while the T882S homotetramer exhibits a near 1:1 coupling of the two domains [Westerhold 2016]
Variants in Rhizobium etli: D420A (mutation affects acetyl-CoA binding, enhances the activity of the enzyme in the absence of acetyl-CoA) [Sirithanakorn 2016]; R424 (mutation affects acetyl-CoA binding, enhances the activity of the enzyme in the absence of acetyl-CoA. Mutation decreases the activation enthalpy of the pyruvate carboxylation reaction by an amount consistent with removal of a single hydrogen bond) [Sirithanakorn 2016]; R429K (enhances the activity of the enzyme in the absence of acetyl-CoA) [Sirithanakorn 2016]; R429S (residue Arg429 is especially important for acetyl CoA binding. Mutation results in a 100fold increase in the Ka of acetyl-CoA activation and a large decrease in the cooperativity of this activation) [Sirithanakorn 2016]; D1018A (mutant has increased activity in the absence of acetyl-CoA, but not in its presence) [Choosangtong 2015]; D471A (mutant exhibits no acetyl CoA-activation) [Choosangtong 2015]; E1027A (mutant has increased activity in the absence of acetyl-CoA, but not in its presence) [Choosangtong 2015]; E1027R (mutant has increased activity in the absence of acetyl-CoA, but not in its presence) [Choosangtong 2015]; R469K (mutant shows increased enzymic activity in the presence and absence of acetyl-CoA) [Choosangtong 2015]; R469S (mutant shows increased enzymic activity in the presence and absence of acetyl-CoA) [Choosangtong 2015]
Subunits in Rhizobium etli: tetramer (4 * 126000, calculation from nucleotide sequence, SDS-PAGE) [Dunn 1996]; the enzyme exists predominantly as a tetramer in solution and, while it can equilibrate between the tetramer, dimer and monomer, only the tetrameric form of the enzyme catalyses the overall reaction, subunit arrangement. All three functional domains, biotin carboxylase, carboxytransferase and biotin carboxyl carrier protein, are located on a single polypeptide chain, domain structures, overview. Quarternary structure, overview [Jitrapakdee 2008]; tetramer (4 * 120000-130000, alpha4) [Jitrapakdee 2008]; homotetramer (analytical ultracentrifugation) [Duangpan 2010]; tetramer [Adina-Zada 2012, Adina-Zada 2014]
Molecular weight in Rhizobium etli: 126000 Da (4 * 126000, calculation from nucleotide sequence, SDS-PAGE) [Dunn 1996]; 472000 Da (analytical ultracentrifugation) [Duangpan 2010]
pH optimum in Rhizobium etli: 7.5 (assay at) [Zeczycki 2011, Marlier 2013]; 7.8 (assay at) [Adina-Zada 2012, Adina-Zada 2014]
Temperature optimum in Rhizobium etli: 25 °C (assay at) [Zeczycki 2011, Marlier 2013]; 30 °C (assay at) [Adina-Zada 2012, Adina-Zada 2014]
Crystal structure in Rhizobium etli: complete structure of pyruvate carboxylase at 2.0 A resolution, domain architecture of pyruvate carboxylase [St Maurice 2007]; crystal structure analysis [Jitrapakdee 2008]; crystal structures of mutant T882A pyruvate carboxylase are determined cocrystallized with phosphonoacetate and MgADP [Zeczycki 2011]; structure of the carboxyltransferase domain, to 2.26-2.4 A resolution. Oxamate is positioned in the active site in an identical manner to the substrate, pyruvate [Lietzan 2014]
Cloning in Rhizobium etli: expressed in Escherichia coli NZN111 and AFP111 [Vemuri 2002]; DNA and amino acid sequence determination and analysis [Jitrapakdee 2008]; expressed in Escherichia coli BL21(DE3) cells [Adina-Zada 2011, Duangpan 2010]; expressed in Escherichia coli as a His-tagged fusion protein [Zeczycki 2011, Marlier 2013, Adina-Zada 2014]; expressed in Escherichia coli [Adina-Zada 2012]
Purification in Rhizobium etli: Co2+-affinity column chromatography [Adina-Zada 2011]; HisPur cobalt resin column chromatography [Duangpan 2010]; using Ni-NTA chromatography [Zeczycki 2011, Marlier 2013, Adina-Zada 2014]
Names used in Rhizobium etli: pyruvate carboxylase [Zeczycki 2011, Adina-Zada 2012, Marlier 2013]; RePC [Zeczycki 2011, Adina-Zada 2012, Marlier 2013, Adina-Zada 2014]; PYC [Lietzan 2014]

References:
[Dunn 1996] Dunn, M.F.; Encarnacion, S.; Araiza, G.; Vargas, M.C.; Davalos, A.; Peralta, H.; Mora, Y.; Mora, J. Pyruvate carboxylase from Rhizobium etli: mutant characterization, nucleotide sequence, and physiological role (1996), J. Bacteriol., 178, 5960-5970.
[Vemuri 2002] Vemuri, G.N.; Eiteman, M.A.; Altman, E. Effects of growth mode and pyruvate carboxylase on succinic acid production by metabolically engineered strains of Escherichia coli (2002), Appl. Environ. Microbiol., 68, 1715-1727.
[Jitrapakdee 1999b] Jitrapakdee, S.; Wallace, J.C. Structure, function and regulation of pyruvate carboxylase (1999), Biochem. J., 340, 1-16.
[St Maurice 2007] St Maurice, M.; Reinhardt, L.; Surinya, K.H.; Attwood, P.V.; Wallace, J.C.; Cleland, W.W.; Rayment, I. Domain architecture of pyruvate carboxylase, a biotin-dependent multifunctional enzyme (2007), Science, 317, 1076-1079.
[Jitrapakdee 2008] Jitrapakdee, S.; St Maurice, M.; Rayment, I.; Cleland, W.W.; Wallace, J.C.; Attwood, P.V. Structure, mechanism and regulation of pyruvate carboxylase (2008), Biochem. J., 413, 369-387.
[Zeczycki 2009] Zeczycki, T.N.; St Maurice, M.; Jitrapakdee, S.; Wallace, J.C.; Attwood, P.V.; Cleland, W.W. Insight into the carboxyl transferase domain mechanism of pyruvate carboxylase from Rhizobium etli (2009), Biochemistry, 48, 4305-4313.
[Adina-Zada 2011] Adina-Zada, A.; Hazra, R.; Sereeruk, C.; Jitrapakdee, S.; Zeczycki, T.; Maurice, M.; Cleland, W.; Wallace, J.; Attwood, P. Probing the allosteric activation of pyruvate carboxylase using 2',3'-O-(2,4,6-trinitrophenyl) adenosine 5'-triphosphate as a fluorescent mimic of the allosteric activator acetyl CoA (2011), Arch. Biochem. Biophys., 509, 117-126.
[Duangpan 2010] Duangpan, S.; Jitrapakdee, S.; Adina-Zada, A.; Byrne, L.; Zeczycki, T.N.; St Maurice, M.; Cleland, W.W.; Wallace, J.C.; Attwood, P.V. Probing the catalytic roles of Arg548 and Gln552 in the carboxyl transferase domain of the Rhizobium etli pyruvate carboxylase by site-directed mutagenesis (2010), Biochemistry, 49, 3296-3304.
[Zeczycki 2011] Zeczycki, T.N.; Menefee, A.L.; Jitrapakdee, S.; Wallace, J.C.; Attwood, P.V.; St Maurice, M.; Cleland, W.W. Activation and inhibition of pyruvate carboxylase from Rhizobium etli (2011), Biochemistry, 50, 9694-9707.
[Adina-Zada 2012] Adina-Zada, A.; Sereeruk, C.; Jitrapakdee, S.; Zeczycki, T.N.; St Maurice, M.; Cleland, W.W.; Wallace, J.C.; Attwood, P.V. Roles of Arg427 and Arg472 in the binding and allosteric effects of acetyl CoA in pyruvate carboxylase (2012), Biochemistry, 51, 8208-8217.
[Marlier 2013] Marlier, J.F.; Cleland, W.W.; Zeczycki, T.N. Oxamate is an alternative substrate for pyruvate carboxylase from Rhizobium etli (2013), Biochemistry, 52, 2888-2894.
[Adina-Zada 2014] Adina-Zada, A.; Jitrapakdee, S.; Wallace, J.C.; Attwood, P.V. Coordinating Role of His216 in MgATP Binding and Cleavage in Pyruvate Carboxylase (2014), Biochemistry, 53, 1051-1058.
[Lietzan 2014] Lietzan, A.D.; Lin, Y.; St Maurice, M. The role of biotin and oxamate in the carboxyltransferase reaction of pyruvate carboxylase (2014), Arch. Biochem. Biophys., 562, 70-79 .
[Westerhold 2016] Westerhold, L.E.; Adams, S.L.; Bergman, H.L.; Zeczycki, T.N. Pyruvate occupancy in the carboxyl transferase domain of pyruvate carboxylase facilitates product release from the biotin carboxylase domain through an intermolecular mechanism (2016), Biochemistry, 55, 3447-3460 .
[Sirithanakorn 2016] Sirithanakorn, C.; Jitrapakdee, S.; Attwood, P.V. Investigation of the roles of allosteric domain arginine, aspartate, and glutamate residues of Rhizobium etli pyruvate carboxylase in relation to its activation by acetyl CoA (2016), Biochemistry, 55, 4220-4228 .
[Choosangtong 2015] Choosangtong, K.; Sirithanakorn, C.; Adina-Zada, A.; Wallace, J.C.; Jitrapakdee, S.; Attwood, P.V. Residues in the acetyl CoA binding site of pyruvate carboxylase involved in allosteric regulation (2015), FEBS Lett., 589, 2073-2079 .